Caption: Changes in glutathione metabolic pathway of two varieties.
Paper: Metabolomic Analysis Reveals Insights into Deterioration of Rice Quality during Storage. Qian Wang, et al. Foods. 2022 Jun;11(12):1729. PMC9222621, F7
Pathway figure: Metabolomic Analysis Reveals Insights into Deterioration of Rice Quality during Storage
